rhto: Glutathione metabolism
Organism: Rhodotorula toruloides
23 reactions and 23 genes.

reaction | equation | compartment | EC | gene rule | PMID
glutathione oxidoreductase | glutathione disulfide + H+ + NADPH => 2 glutathione + NADP(+) | mitochondrion | 1.8.1.7 | RHTO_04201 and RHTO_03104 | -
isocitrate dehydrogenase | isocitrate + NADP(+) => 2-oxoglutarate + CO2 + NADPH | mitochondrion | 1.1.1.42 | RHTO_04315 | -
isocitrate dehydrogenase (NADP+), peroxisomal | isocitrate + NADP(+) => 2-oxoglutarate + CO2 + NADPH | peroxisome | 1.1.1.42 | RHTO_04315 | -
ornithine decarboxylase | H+ + ornithine => CO2 + putrescine | cytoplasm | 4.1.1.17 | RHTO_05034 | -
spermidine synthase | putrescine + S-adenosylmethioninamine => 5'-S-methyl-5'-thioadenosine + H+ + spermidine | cytoplasm | 2.5.1.16 | RHTO_04540 | -
spermine synthase | S-adenosylmethioninamine + spermidine => 5'-S-methyl-5'-thioadenosine + H+ + spermine | cytoplasm | 2.5.1.22 | RHTO_04540 | -
ribonucleotide reductase | ADP + TRX1 => dADP + H2O + TRX1 disulphide | cytoplasm | 1.17.4.1 | RHTO_01070 or RHTO_04356 or RHTO_06445 | -
ribonucleotide reductase | ADP + TRX1 => dADP + H2O + TRX1 disulphide | nucleus | 1.17.4.1 | RHTO_01070 or RHTO_04356 or RHTO_06445 | -
ribonucleotide reductase | CDP + TRX1 => dCDP + H2O + TRX1 disulphide | cytoplasm | 1.17.4.1 | RHTO_01070 or RHTO_04356 or RHTO_06445 | -
ribonucleotide reductase | CDP + TRX1 => dCDP + H2O + TRX1 disulphide | nucleus | 1.17.4.1 | RHTO_01070 or RHTO_04356 or RHTO_06445 | -
ribonucleotide reductase | GDP + TRX1 => dGDP + H2O + TRX1 disulphide | cytoplasm | 1.17.4.1 | RHTO_01070 or RHTO_04356 or RHTO_06445 | -
ribonucleotide reductase | GDP + TRX1 => dGDP + H2O + TRX1 disulphide | nucleus | 1.17.4.1 | RHTO_01070 or RHTO_04356 or RHTO_06445 | -
thioredoxin reductase (NADPH) | H+ + NADPH + TRX1 disulphide => NADP(+) + TRX1 | mitochondrion | 1.8.1.7, 1.8.1.9 | (RHTO_05321 and RHTO_06693) or (RHTO_05321 and RHTO_03104) | -
5-oxo-L-proline amidohydrolase (ATP-hydrolysing) | 5-oxoproline + ATP + 2 H2O => ADP + L-glutamate + phosphate | cytoplasm | 3.5.2.9 | RHTO_02952 or RHTO_04009 or RHTO_04010 or RHTO_05313 | -
gamma-glutamylcysteine synthetase | ATP + L-cysteine + L-glutamate => ADP + H+ + L-gamma-glutamyl-L-cysteine + phosphate | cytoplasm | 6.3.2.2 | RHTO_06095 | -
glutathione synthetase | ATP + L-gamma-glutamyl-L-cysteine + L-glycine => ADP + glutathione + H+ + phosphate | cytoplasm | 6.3.2.3 | RHTO_07794 | -
g-glutamyltransferase | glutathione + L-alanine => L-cysteinylglycine + L-gamma-glutamyl-L-alanine | cytoplasm | 2.3.2.2, 3.4.19.13 | RHTO_07703 | -
glutathione gamma-glutamylaminopeptidase | glutathione + H2O <=> L-cysteinylglycine + L-glutamate | cytoplasm | 3.4.19.13 | RHTO_06762 | -
glutathione peridoxase | 2 glutathione + hydrogen peroxide <=> glutathione disulfide + 2 H2O | cytoplasm | 1.11.1.15, 1.11.1.9 | RHTO_00225 or RHTO_07569 | -
glutathione oxidoreductase | glutathione disulfide + H+ + NADPH => 2 glutathione + NADP(+) | cytoplasm | 1.8.1.7 | (RHTO_04201 and RHTO_03104) or (RHTO_05219 and RHTO_03104) | -
glucose 6-phosphate dehydrogenase | D-glucose 6-phosphate + NADP(+) => 6-O-phosphono-D-glucono-1,5-lactone + H+ + NADPH | cytoplasm | 1.1.1.49 | RHTO_07853 | -
isocitrate dehydrogenase (NADP) | isocitrate + NADP(+) => 2-oxoglutarate + CO2 + NADPH | cytoplasm | 1.1.1.42 | RHTO_04315 | -
phosphogluconate dehydrogenase | 6-phospho-D-gluconate + NADP(+) => CO2 + D-ribulose 5-phosphate + NADPH | cytoplasm | 1.1.1.44 | RHTO_02788 | -